Curated chemical-gene interactions, Comparative Toxicogenomics Database
Organism: Macaca mulatta

The compound results in increased secretion of protein:
- PRL (PMID 6853673)

Effects on cell and tissue processes:
- the compound results in increased spermatogenesis, in Semen (PMID 6853673)

Compound: testosterone enanthate (MeSH C004648)
